N4BP3 (Homo sapiens): relations recorded in Comparative Toxicogenomics Database
Pathway Commons computed the links between genes from records about chemicals. Many just mean that two genes share a chemical or a treatment in the cited papers.

N4BP3 has its expression controlled by NOG [PMID 27188386].
N4BP3 has its state changed by ADIPOQ [PMID 19081562, 27156127]; AKR1C3 [PMID 19010312, 20036328, 27156127]; BMP15 [PMID 22366471, 27156127]; BMP2 [PMID 23313114, 27156127]; CGA [PMID 19501113, 20378682, 22451503, 27156127]; CGB3 [PMID 8263139, 18191855, 19368227, 20130263, 22429990, 22461451 and 2 more]; CGB5 [PMID 8263139, 18191855, 19368227, 20130263, 22429990, 22461451 and 2 more]; CGB8 [PMID 8263139, 18191855, 19368227, 20130263, 22429990, 22461451 and 2 more]; COMT [PMID 15288375, 27156127]; CYP19A1 [PMID 9435150, 16024248, 16030167, 16054388, 16569475, 21259292 and 4 more]; CYP1A1 [PMID 27156127, 31374317]; CYP2C19 [PMID 9714305, 27156127]; ESR1 [PMID 16061840, 27156127]; ESRRA [PMID 20351196, 27156127]; FGF8 [PMID 27156127]; FGF9 [PMID 22798350, 27156127]; FSHB [PMID 8263139, 17028438, 18535249, 19081562, 19501113, 22067323 and 12 more]; GDF9 [PMID 22366471, 27156127]; HSD17B1 [PMID 16054388, 18855374, 27156127]; HSD17B12 [PMID 16166196, 17280614, 17641292, 27156127]; HSD17B2 [PMID 16054388, 27156127]; HSD17B4 [PMID 16054388, 27156127]; HSD17B7 [PMID 16054388, 27156127]; IGF1 [PMID 17656051, 19081562, 21239528, 21315524, 22798350, 23152920 and 2 more]; IGF2 [PMID 24055520, 27156127].
N4BP3 has its state changed by LHB [PMID 8263139, 19394185, 23433069, 27156127]; NAMPT [PMID 23315983, 27156127]; PRL [PMID 2943108, 12650681, 27156127]; SULT1E1 [PMID 27156127]; TGFB1 [PMID 18635743, 27156127]; TNF [PMID 16030167, 27156127].
N4BP3 is affected by 17beta-estradiol [PMID 19619570, 27156127, 31614463]; 2,3,7,8-tetrachlorodibenzodioxine [PMID 19619570, 33387578]; Aflatoxin B2 alpha [PMID 30157460]; BKM120 [PMID 36139627]; N(alpha)-methyl-L-tryptophan [PMID 31054353]; N-methyl-4-phenylpyridinium [PMID 24810058]; aflatoxin B1 [PMID 30157460]; amiodarone [PMID 19774075]; aristolochic acid A [PMID 33212167]; benzo[a]pyrene [PMID 27901495]; calcitriol [PMID 26485663]; copper(II) sulfate [PMID 19549813]; dorsomorphin [PMID 27188386]; doxorubicin [PMID 29803840]; entinostat [PMID 26272509, 27188386]; hydrogen peroxide [PMID 20044591]; lead(0) [PMID 28903495]; menadione [PMID 20044591]; phenobarbital [PMID 19159669]; sotorasib [PMID 36139627]; sunitinib [PMID 31533062]; thimerosal [PMID 27188386]; trametinib [PMID 36139627]; trichostatin A [PMID 24935251]; triclosan [PMID 30510588].
N4BP3 is affected by valproic acid [PMID 26272509, 27188386, 28001369]; zearalenone [PMID 36828454].
N4BP3 is in a complex with ESR1.